(2-tert-butoxy-1-(2-cyclohexyl-1-(1-formyl-2-(2-oxopyrrolidin-3-yl)ethylcarbamoyl)ethylcarbamoyl)propyl)carbamic acid benzyl ester
Homo sapiens, Comparative Toxicogenomics Database, MeSH C513370

Effects on cell and tissue processes:
- (2-tert-butoxy-1-(2-cyclohexyl-1-(1-formyl-2-(2-oxopyrrolidin-3-yl)ethylcarbamoyl)ethylcarbamoyl)propyl)carbamic acid benzyl ester results in decreased viral life cycle, in Fetus, Lung, Fibroblasts, Cell Line (PMID 16884309)
